MNXR206264: reaction in the MetaNetX namespace

Reaction: 1-Docosatetraenoylglycerophosphocholine (Delta 7, 10, 13, 16), Sn1-Lpc (22:4) [side 1] = 1-Docosatetraenoylglycerophosphocholine (Delta 7, 10, 13, 16), Sn1-Lpc (22:4) [side 2]
Mass and charge balanced. Transport between compartments.
Compounds:
- 1-Docosatetraenoylglycerophosphocholine (Delta 7, 10, 13, 16), Sn1-Lpc (22:4) (MNXM1560710; vmhM:pcholn224_hs), C30H55NO7P, charge 1, SMILES CCCCCC=CCC=CCC=CCC=CCCCCCC(=O)OCC(O)COP(=O)(O)OCC[N+](C)(C)C

The same reaction in each source database:
- VMH PCHOLN224_HSt1e: 1-Docosatetraenoylglycerophosphocholine (Delta 7, 10, 13, 16), Sn1-Lpc (22:4) [extracellular] => 1-Docosatetraenoylglycerophosphocholine (Delta 7, 10, 13, 16), Sn1-Lpc (22:4) [cytosol]
